Curated chemical-gene interactions, Comparative Toxicogenomics Database
Organism: Homo sapiens

The compound results in decreased activity of protein:
- PTPN1 (PMID 22864521)

Compound: bis(maltolato)oxovanadium(IV) (MeSH C074212)
